Ethylestrenol (USAN/INN)
KEGG drug D01414
Also called: Ethylnandrol (JAN); Orabolin (TN)

[Properties]
* Formula: C20H32O
* Exact mass: 288.2453
* Mol weight: 288.47

[Efficacy]
* Anabolic

[Targets]
* NR3C3 (PGR)

[Pathways of the targets]
* Estrogen signaling pathway (hsa04915)

[Class]
* Hormonal agent
* DG01590  Androgen receptor agonist
* DG01605  Anabolic steroid

[Classification]
* Anatomical Therapeutic Chemical (ATC) classification > A ALIMENTARY TRACT AND METABOLISM > A14 ANABOLIC AGENTS FOR SYSTEMIC USE > A14A ANABOLIC STEROIDS > A14AB Estren derivatives > A14AB02 Ethylestrenol
* Drug groups > Hormonal agent > DG01590  Androgen receptor agonist > DG01605  Anabolic steroid
* Target-based classification of drugs > Nuclear receptors > Estrogen like receptors > 3-Ketosteroid receptor > NR3C3 (PGR)

[Comment]
* Estren derivative
* ATC code: A14AB02

[Cross-references]
* CAS: 965-90-2
* PubChem: 7848477
* LigandBox: D01414
* NIKKAJI: J3.354E
